MNXR107497: allantoate amidinohydrolase (decarboxylating)

Reaction: CO2 (MNXM13) + NH4(+) (MNXM729302) + (S)-2-ureidoglycine (MNXM729985) = 2 H(+) (MNXM1) + allantoate (MNXM584) + H2O (WATER)
Mass and charge balanced.
EC numbers: 3.5.3.9 (allantoate deiminase)

The same reaction in each source database:
- KEGG R02423 (allantoate amidinohydrolase (decarboxylating)): Allantoate + H2O <=> (S)-Ureidoglycine + Ammonia + CO2
- MetaCyc ALLANTOATE-DEIMINASE-RXN: 2 H+ + allantoate + H2O => (S)-ureidoglycine + ammonium + CO2
- Rhea 27485: allantoate + H2O + 2 H(+) = (S)-2-ureidoglycine + NH4(+) + CO2
- SABIO-RK 343: H2O + Allantoate = CO2 + NH3 + Ureidoglycine
- ModelSEED rxn01747 (allantoate amidinohydrolase (decarboxylating); Allantoate deiminase; R02423; allantoate amidohydrolase; allantoate deiminase): H2O + 2 H+ + Allantoate = CO2 + NH3 + Ureidoglycine
- ModelSEED rxn33359 (Allantoate deiminase; allantoate amidinohydrolase (decarboxylating); allantoate amidohydrolase; allantoate deiminase; rxn169_x): H2O + 2 H+ + Allantoate = CO2 + NH3 + Ureidoglycine
- ModelSEED rxn47908: H2O + 2 H+ + Allantoate = CO2 + Ureidoglycine + NH4+
- VMH ALLTAMH2: 2 h + Water + allantoate => Ammonium + Carbon dioxide + Ureidoglycine
